7-hydroxystaurosporine
Homo sapiens, Comparative Toxicogenomics Database, MeSH C054852

7-hydroxystaurosporine results in decreased activity of protein:
- CHEK1, LCK, PDPK1, PRKCA, RPS6KA3 (PMID 10998351)
- CHEK2 (PMID 23897988)

7-hydroxystaurosporine results in decreased expression of protein:
- BAG1, BCL2, MCL1, XIAP (PMID 10887097)
- TP53 (PMID 11378265)

7-hydroxystaurosporine results in increased expression of mRNA:
- RB1, SP1 (PMID 14653808)

7-hydroxystaurosporine results in increased expression of protein:
- RB1, SP1 (PMID 14653808)

Interactions in context:
- [7-hydroxystaurosporine co-treated with Sirolimus] affects the localization of AIFM1 protein (PMID 15767555)
- Boc-D-FMK inhibits the reaction [[Sirolimus co-treated with 7-hydroxystaurosporine] affects the localization of AIFM1 protein] (PMID 15767555)
- [7-hydroxystaurosporine co-treated with Sirolimus] results in decreased expression of BCL2L1 protein (PMID 15767555)
- [7-hydroxystaurosporine co-treated with Sirolimus] results in increased cleavage of BID protein (PMID 15767555)
- [alvocidib co-treated with 7-hydroxystaurosporine] results in decreased expression of BIRC5 protein (PMID 16012789)
- BIRC5 protein results in decreased susceptibility to 7-hydroxystaurosporine (PMID 16012789)
- Boc-D-FMK inhibits the reaction [[Sirolimus co-treated with 7-hydroxystaurosporine] results in increased cleavage of CASP2 protein] (PMID 15767555)
- [7-hydroxystaurosporine co-treated with Sirolimus] results in increased cleavage of CASP3 protein (PMID 15767555)
- [alvocidib co-treated with 7-hydroxystaurosporine] results in increased activity of CASP3 protein (PMID 16012789)
- Boc-D-FMK inhibits the reaction [[Sirolimus co-treated with 7-hydroxystaurosporine] results in increased cleavage of CASP3 protein] (PMID 15767555)
- pyrazolanthrone inhibits the reaction [[Sirolimus co-treated with 7-hydroxystaurosporine] results in increased cleavage of CASP3 protein] (PMID 15767555)
- [7-hydroxystaurosporine co-treated with Sirolimus] results in increased cleavage of CASP8 protein (PMID 15767555)
- [alvocidib co-treated with 7-hydroxystaurosporine] results in increased cleavage of CASP8 protein (PMID 16012789)
- pyrazolanthrone inhibits the reaction [[Sirolimus co-treated with 7-hydroxystaurosporine] results in increased cleavage of CASP8 protein] (PMID 15767555)
- [7-hydroxystaurosporine co-treated with Sirolimus] results in increased cleavage of CASP9 protein (PMID 15767555)
- [7-hydroxystaurosporine co-treated with Sirolimus] results in decreased expression of CCND1 protein (PMID 15767555)
- [7-hydroxystaurosporine co-treated with Sirolimus] results in decreased expression of CDK1 mRNA (PMID 19223503)
- [7-hydroxystaurosporine co-treated with Sirolimus] results in decreased expression of CDK1 protein (PMID 15767555, 19223503)
- [7-hydroxystaurosporine co-treated with Sirolimus] results in decreased phosphorylation of CDK1 protein (PMID 15767555)
- [7-hydroxystaurosporine co-treated with Sirolimus] affects the localization of DIABLO protein (PMID 15767555)
- Boc-D-FMK inhibits the reaction [[Sirolimus co-treated with 7-hydroxystaurosporine] affects the localization of DIABLO protein] (PMID 15767555)
- [7-hydroxystaurosporine co-treated with Sirolimus] results in decreased expression of MAP2K1 protein (PMID 15767555)
- [7-hydroxystaurosporine co-treated with Sirolimus] results in decreased phosphorylation of MAP2K1 protein (PMID 15767555)
- [7-hydroxystaurosporine co-treated with Sirolimus] results in decreased phosphorylation of MAP2K2 protein (PMID 15767555)
- [7-hydroxystaurosporine co-treated with 2-(2-chloro-4-iodophenylamino)-N-cyclopropylmethoxy-3,4-difluorobenzamide] results in decreased phosphorylation of MAPK1 protein (PMID 16319524)
- [7-hydroxystaurosporine co-treated with Sirolimus] results in decreased phosphorylation of MAPK1 protein (PMID 15767555)
- [Imatinib Mesylate co-treated with 7-hydroxystaurosporine] results in decreased phosphorylation of and results in decreased expression of MAPK1 protein (PMID 26456889)
- [7-hydroxystaurosporine co-treated with 2-(2-chloro-4-iodophenylamino)-N-cyclopropylmethoxy-3,4-difluorobenzamide] results in decreased phosphorylation of MAPK3 protein (PMID 16319524)
- [7-hydroxystaurosporine co-treated with Sirolimus] results in decreased phosphorylation of MAPK3 protein (PMID 15767555)
- [Imatinib Mesylate co-treated with 7-hydroxystaurosporine] results in decreased phosphorylation of and results in decreased expression of MAPK3 protein (PMID 26456889)
- [7-hydroxystaurosporine co-treated with Sirolimus] results in increased phosphorylation of MAPK8 protein (PMID 15767555)
- pyrazolanthrone inhibits the reaction [[Sirolimus co-treated with 7-hydroxystaurosporine] results in increased phosphorylation of MAPK8 protein] (PMID 15767555)
- [7-hydroxystaurosporine co-treated with Sirolimus] results in decreased expression of MCL1 protein (PMID 15767555)
- [7-hydroxystaurosporine co-treated with 2-(2-chloro-4-iodophenylamino)-N-cyclopropylmethoxy-3,4-difluorobenzamide] results in decreased expression of MKI67 protein (PMID 16319524)
- [alvocidib co-treated with 7-hydroxystaurosporine] results in increased cleavage of PARP1 protein (PMID 16012789)
- PARP1 protein results in decreased susceptibility to 7-hydroxystaurosporine (PMID 21840268)
- [7-hydroxystaurosporine co-treated with 2-(2-chloro-4-iodophenylamino)-N-cyclopropylmethoxy-3,4-difluorobenzamide] results in decreased expression of PECAM1 protein (PMID 16319524)
- [7-hydroxystaurosporine co-treated with Sirolimus] results in decreased expression of RAF1 protein (PMID 15767555)
- [Imatinib Mesylate co-treated with 7-hydroxystaurosporine] results in decreased expression of RAF1 protein (PMID 26456889)
- 7-hydroxystaurosporine inhibits the reaction [Tretinoin results in increased activity of STS protein] (PMID 16178010)

Effects on cell and tissue processes:
- 7-hydroxystaurosporine results in increased apoptotic DNA fragmentation, in B-Lymphocytes, Tumor Cells, Cultured (PMID 10887097)
- [7-hydroxystaurosporine co-treated with Sirolimus] results in increased apoptotic process, in U937 Cells (PMID 15767555)
- [7-hydroxystaurosporine co-treated with Sirolimus] results in increased apoptotic process, in Jurkat Cells (PMID 15767555)
- [7-hydroxystaurosporine co-treated with Sirolimus] results in increased apoptotic process, in B-Lymphocytes, Cell Line, Tumor (PMID 15767555, 19223503)
- 7-hydroxystaurosporine results in increased apoptotic process, in B-Lymphocytes, Tumor Cells, Cultured (PMID 10887097)
- Boc-D-FMK inhibits the reaction [[Sirolimus co-treated with 7-hydroxystaurosporine] results in increased apoptotic process], in U937 Cells (PMID 15767555)
- [Cisplatin co-treated with 7-hydroxystaurosporine] results in increased apoptotic process, in Breast, Cell Line, Tumor (PMID 10571245)
- Nocodazole inhibits the reaction [[Cisplatin co-treated with 7-hydroxystaurosporine] results in increased apoptotic process], in Breast, Cell Line, Tumor (PMID 10571245)
- pyrazolanthrone inhibits the reaction [[Sirolimus co-treated with 7-hydroxystaurosporine] results in increased apoptotic process], in U937 Cells (PMID 15767555)
- [7-hydroxystaurosporine co-treated with Sirolimus] results in decreased cell cycle, in B-Lymphocytes, Cell Line, Tumor (PMID 19223503)
- 7-hydroxystaurosporine inhibits the reaction [Cisplatin results in decreased cell cycle], in Breast, Cell Line, Tumor (PMID 10571245)
- Nocodazole inhibits the reaction [7-hydroxystaurosporine inhibits the reaction [Cisplatin results in decreased cell cycle]], in Breast, Cell Line, Tumor (PMID 10571245)
- 2-(2-chloro-4-iodophenylamino)-N-cyclopropylmethoxy-3,4-difluorobenzamide promotes the reaction [7-hydroxystaurosporine results in increased cell death], in Breast, Cell Line, Tumor (PMID 16319524)
- [7-hydroxystaurosporine co-treated with 2-(2-chloro-4-iodophenylamino)-N-cyclopropylmethoxy-3,4-difluorobenzamide] results in increased cell death, in Cells (PMID 16319524)
- 7-hydroxystaurosporine promotes the reaction [2-(2-chloro-4-iodophenylamino)-N-cyclopropylmethoxy-3,4-difluorobenzamide results in increased cell death], in Breast, Cell Line, Tumor (PMID 16319524)
- 7-hydroxystaurosporine results in increased cell death, in Breast, Cell Line, Tumor (PMID 16319524)
- [7-hydroxystaurosporine co-treated with 2-(2-chloro-4-iodophenylamino)-N-cyclopropylmethoxy-3,4-difluorobenzamide] results in decreased cell population proliferation, in Cells (PMID 16319524)
- [7-hydroxystaurosporine co-treated with Sirolimus] results in decreased cell population proliferation, in B-Lymphocytes, Cell Line, Tumor (PMID 19223503)
- [PARP1 protein results in decreased susceptibility to 7-hydroxystaurosporine] promotes the reaction [N-(oxo-5,6-dihydrophenanthridin-2-yl)-N,N-dimethylacetamide hydrochloride results in increased negative regulation of G2/M transition of mitotic cell cycle], in MCF-7 Cells (PMID 21840268)
- 7-hydroxystaurosporine inhibits the reaction [Hydroxyurea results in increased negative regulation of mitotic cell cycle], in HeLa Cells (PMID 21840268)
- 7-hydroxystaurosporine inhibits the reaction [Hydroxyurea results in increased negative regulation of mitotic cell cycle], in MCF-7 Cells (PMID 21840268)
- 7-hydroxystaurosporine inhibits the reaction [Hydroxyurea results in increased negative regulation of mitotic cell cycle], in Lung, Cell Line, Tumor (PMID 21840268)
- [7-hydroxystaurosporine co-treated with Sirolimus] results in decreased regulation of mitochondrial membrane potential, in U937 Cells (PMID 15767555)
- pyrazolanthrone inhibits the reaction [[Sirolimus co-treated with 7-hydroxystaurosporine] results in decreased regulation of mitochondrial membrane potential], in U937 Cells (PMID 15767555)
